Organism: Clostridium botulinum (strain Alaska E43 / Type E3)

Member: Elongation factor P, gene efp (CLH_2182), UniProt B2V4S9
  Location: Cytoplasm
  Function: Involved in peptide bond synthesis. Stimulates efficient translation and peptide-bond synthesis on native or reconstituted 70S ribosomes in vitro. Probably functions indirectly by altering the affinity of the ribosome for aminoacyl-tRNA, thus increasing their reactivity as acceptors for peptidyl transferase.
  Evidence for the pathway: by sequence model

Pathway: polypeptide chain elongation (protein biosynthesis) in Clostridium botulinum (strain Alaska E43 / Type E3).
